One subsystem of OptFlux repository model iAC560, a genome-scale metabolic model of Leishmania major strain Friedlin: 51 reactions and 4 genes.

reaction | equation | compartment | EC | gene rule | PMID
fatty-acyl-ACP hydrolase | H2O + Myristoyl ACP n C140ACP <=> acyl carrier protein + H + tetradecanoate C140 | cytosol | 3.1.2.14 | - | -
fatty-acyl-ACP hydrolase | H2O + Palmitoyl ACP n C160ACP <=> acyl carrier protein + H + hexadecanoate n C160 | cytosol | 3.1.2.14 | - | -
fatty-acyl-ACP hydrolase | H2O + Octadecanoyl ACP n C180ACP <=> acyl carrier protein + H + octadecanoate n C180 | cytosol | 3.1.2.14 | - | -
fatty-acyl-ACP hydrolase | H2O + Octadecenoyl ACP n C181ACP <=> acyl carrier protein + H + octadecenoate n C181 | cytosol | 3.1.2.14 | - | -
fatty-acyl-ACP hydrolase | H2O + Octadecynoyl ACP n C182ACP <=> acyl carrier protein + H + octadecdienoate n C182 | cytosol | 3.1.2.14 | - | -
fatty-acyl-ACP hydrolase | alpha linoyl ACP + H2O <=> acyl carrier protein + Alpha linolenic acid 183 + H | cytosol | 3.1.2.14 | - | -
fatty-acyl-ACP hydrolase | gamma linoyl ACP + H2O <=> acyl carrier protein + Gamma linolenic acid 183 + H | cytosol | 3.1.2.14 | - | -
Hexadecanoyl-[acyl-carrier protein]:malonyl-CoA  C-acyltransferase | NAD+ + Palmitoyl ACP n C160ACP <=> H + Hexadecenoyl ACP n C161ACP + Nicotinamide adenine dinucleotide reduced | mitochondria | 1.3.1.10 | LmjF05.0520 | -
anaerobic FAS pathway | cis 9 Hexadecenoyl ACP palmitoleoyl ACP <=> Hexadecenoyl ACP n C161ACP | mitochondria | - | - | -
Acyl-[acyl-carrier-protein]:malonyl-[acyl-carrier-protein] C-acyltransferase (decarboxylating) | Acetyl ACP + H + Malonyl acyl carrier protein => acyl carrier protein + Acetoacetyl ACP + CO2 | mitochondria | 2.3.1.41 | LmjF33.2720 | -
Acetyl-CoA ACP transacylase | acyl carrier protein + Acetyl CoA <=> Acetyl ACP + CoA | mitochondria | 2.3.1.41 | - | -
Malonyl-CoA-ACO transacylase, mitochondrial | acyl carrier protein + Malonyl CoA <=> CoA + Malonyl acyl carrier protein | mitochondria | 2.3.1.39 | - | -
anaerobic FAS pathway | cis 3 Decenoyl acyl carrier protein + 9 H + 3 Malonyl acyl carrier protein + 6 Nicotinamide adenine dinucleotide phosphate reduced => cis 9 Hexadecenoyl ACP palmitoleoyl ACP + 3 acyl carrier protein + 3 CO2 + 3 H2O + 6 NADP+ | mitochondria | - | - | -
anaerobic FAS pathway | cis 9 Hexadecenoyl ACP palmitoleoyl ACP + 3 H + Malonyl acyl carrier protein + 2 Nicotinamide adenine dinucleotide phosphate reduced => acyl carrier protein + CO2 + H2O + 2 NADP+ + Octadec 11 enoyl ACP | mitochondria | - | - | -
anaerobic FAS pathway | Octadec 11 enoyl ACP <=> Octadecenoyl ACP n C181ACP | mitochondria | - | - | -
anaerobic FAS pathway | Octadec 11 enoyl ACP <=> TVA trans vaccenic acid | mitochondria | - | - | -
anaerobic FAS pathway | NADP+ + TVA trans vaccenic acid <=> H + Nicotinamide adenine dinucleotide phosphate reduced + Octadecynoyl ACP n C182ACP | mitochondria | - | - | -
anaerobic FAS pathway | NADP+ + Octadecynoyl ACP n C182ACP => alpha linoyl ACP + H + Nicotinamide adenine dinucleotide phosphate reduced | mitochondria | - | - | -
anaerobic FAS pathway | NADP+ + Octadecynoyl ACP n C182ACP => gamma linoyl ACP + H + Nicotinamide adenine dinucleotide phosphate reduced | mitochondria | - | - | -
Butyryl-[acyl-carrier protein]:malonyl-[acyl-carrier-protein]C-acyltransferase (decarboxylating) | Butyryl acyl carrier protein + H + Malonyl acyl carrier protein => 3 Oxohexanoyl acyl carrier protein + acyl carrier protein + CO2 | mitochondria | 2.3.1.41 | LmjF33.2720 | -
(3R)-3-Hydroxyhexanoyl-[acyl-carrier-protein]:NADP+ oxidoreductase | 3 Oxohexanoyl acyl carrier protein + H + Nicotinamide adenine dinucleotide phosphate reduced => R 3 Hydroxyhexanoyl acp + NADP+ | mitochondria | 1.1.1.100 | LmjF27.2440 or LmjF24.2030 | -
(3R)-3-Hydroxybutanoyl-[acyl-carrier-protein] hydro-lyase | R 3 Hydroxyhexanoyl acp => trans Hex 2 enoyl acp + H2O | mitochondria | 4.2.1.58 | - | -
Hexanoyl-[acyl-carrier protein]:malonyl-CoA C-acyltransferase | trans Hex 2 enoyl acp + H + Nicotinamide adenine dinucleotide reduced => Hexanoyl acyl carrier protein + NAD+ | mitochondria | 1.3.1.10 | LmjF05.0520 | -
Hexanoyl-[acyl-carrier protein]:malonyl-[acyl-carrier-protein] C-acyltransferase | H + Hexanoyl acyl carrier protein + Malonyl acyl carrier protein => 3 Oxooctanoyl acyl carrier protein + acyl carrier protein + CO2 | mitochondria | 2.3.1.41 | LmjF33.2720 | -
(3R)-3-Hydroxyoctanoyl-[acyl-carrier-protein]:NADP+ oxidoreductase | 3 Oxooctanoyl acyl carrier protein + H + Nicotinamide adenine dinucleotide phosphate reduced => R 3 Hydroxyoctanoyl acyl carrier protein + NADP+ | mitochondria | 1.1.1.100 | LmjF27.2440 or LmjF24.2030 | -
((3R)-3-Hydroxybutanoyl-[acyl-carrier-protein] hydro-lyase | R 3 Hydroxyoctanoyl acyl carrier protein => trans Oct 2 enoyl acp + H2O | mitochondria | 4.2.1.58 | - | -
Octanoyl-[acyl-carrier protein]:malonyl-CoA C-acyltransferase | trans Oct 2 enoyl acp + H + Nicotinamide adenine dinucleotide reduced => NAD+ + Octanoyl acyl carrier protein | mitochondria | 1.3.1.10 | LmjF05.0520 | -
Octanoyl-[acyl-carrier protein]:malonyl-[acyl-carrier-protein]   C-acyltransferase (decarboxylating) | H + Malonyl acyl carrier protein + Octanoyl acyl carrier protein => 3 Oxodecanoyl acyl carrier protein + acyl carrier protein + CO2 | mitochondria | 2.3.1.41 | LmjF33.2720 | -
(3R)-3-Hydroxydecanoyl-[acyl-carrier-protein]:NADP+ oxidoreductase | 3 Oxodecanoyl acyl carrier protein + H + Nicotinamide adenine dinucleotide phosphate reduced => 3R 3 Hydroxydecanoyl acyl carrier protein + NADP+ | mitochondria | 1.1.1.100 | LmjF27.2440 or LmjF24.2030 | -
(3R)-3-Hydroxybutanoyl-[acyl-carrier-protein] hydro-lyase | 3R 3 Hydroxydecanoyl acyl carrier protein => cis 3 Decenoyl acyl carrier protein + H2O | mitochondria | 4.2.1.58 | - | -
(3R)-hydroxydecanoyl ACP dehyrase (HDDH) | cis 3 Decenoyl acyl carrier protein <=> trans Dec 2 enoyl acyl carrier protein | mitochondria | - | - | -
Decanoyl-[acyl-carrier protein]:malonyl-CoA  C-acyltransferase | trans Dec 2 enoyl acyl carrier protein + H + Nicotinamide adenine dinucleotide reduced => Decanoyl acyl carrier protein + NAD+ | mitochondria | 1.3.1.10 | LmjF05.0520 | -
Decanoyl-[acyl-carrier protein]:malonyl-[acyl-carrier-protein] C-acyltransferase | Decanoyl acyl carrier protein + H + Malonyl acyl carrier protein => 3 Oxododecanoyl acyl carrier protein + acyl carrier protein + CO2 | mitochondria | 2.3.1.41 | LmjF33.2720 | -
3R)-3-Hydroxydodecanoyl-[acyl-carrier-protein]:NADP+ oxidoreductase | 3 Oxododecanoyl acyl carrier protein + H + Nicotinamide adenine dinucleotide phosphate reduced => R 3 Hydroxydodecanoyl acyl carrier protein + NADP+ | mitochondria | 1.1.1.100 | LmjF27.2440 or LmjF24.2030 | -
(3R)-3-Hydroxybutanoyl-[acyl-carrier-protein] hydro-lyase | R 3 Hydroxydodecanoyl acyl carrier protein => trans Dodec 2 enoyl acyl carrier protein + H2O | mitochondria | 4.2.1.58 | - | -
Dodecanoyl-[acyl-carrier protein]: malonyl-CoA  C-acyltransferase | trans Dodec 2 enoyl acyl carrier protein + H + Nicotinamide adenine dinucleotide reduced => Dodecanoyl ACP n C120ACP + NAD+ | mitochondria | 1.3.1.10 | LmjF05.0520 | -
Dodecanoyl-[acyl-carrier-protein]:malonyl-[acyl-carrier-protein]  C-acyltransferase | Dodecanoyl ACP n C120ACP + H + Malonyl acyl carrier protein => 3 Oxotetradecanoyl acyl carrier protein + acyl carrier protein + CO2 | mitochondria | 2.3.1.41 | LmjF33.2720 | -
3R)-3-Hydroxytetradecanoyl-[acyl-carrier-protein]:NADP+ oxidoreductase | 3 Oxotetradecanoyl acyl carrier protein + H + Nicotinamide adenine dinucleotide phosphate reduced => 3R 3 Hydroxytetradecanoyl acyl carrier protein + NADP+ | mitochondria | 1.1.1.100 | LmjF27.2440 or LmjF24.2030 | -
(3R)-3-Hydroxypalmitoyl-[acyl-carrier-protein] hydro-lyase | 3R 3 Hydroxytetradecanoyl acyl carrier protein => H2O + Tetradecenoyl ACP n C141ACP | mitochondria | 4.2.1.58 | - | -
Myristoyl-[acyl-carrier protein] synthase | H + Nicotinamide adenine dinucleotide reduced + Tetradecenoyl ACP n C141ACP => Myristoyl ACP n C140ACP + NAD+ | mitochondria | 1.3.1.10 | LmjF05.0520 | -
Tetradecanoyl-[acyl-carrier-protein]:malonyl-[acyl-carrier-protein]  C-acyltransferase | H + Malonyl acyl carrier protein + Myristoyl ACP n C140ACP => 3 Oxohexadecanoyl acp + acyl carrier protein + CO2 | mitochondria | 2.3.1.41 | LmjF33.2720 | -
(3R)-3-Hydroxypalmitoyl-[acyl-carrier-protein]:NADP+ oxidoreductase | 3 Oxohexadecanoyl acp + H + Nicotinamide adenine dinucleotide phosphate reduced => 3R 3 Hydroxypalmitoyl acyl carrier protein + NADP+ | mitochondria | 1.1.1.100 | LmjF27.2440 or LmjF24.2030 | -
(3R)-3-Hydroxypalmitoyl-[acyl-carrier-protein] hydro-lyase | 3R 3 Hydroxypalmitoyl acyl carrier protein => H2O + Hexadecenoyl ACP n C161ACP | mitochondria | 4.2.1.58 | - | -
(3R)-3-Hydroxybutanoyl-[acyl-carrier-protein] hydro-lyase | 3R 3 Hydroxydecanoyl acyl carrier protein => trans Dec 2 enoyl acyl carrier protein + H2O | mitochondria | 4.2.1.58 | - | -
Hexadecanoyl-[acyl-carrier-protein]:malonyl-[acyl-carrier-protein]  C-acyltransferase | H + Malonyl acyl carrier protein + Palmitoyl ACP n C160ACP => 3 Oxooctadecanoyl acp + acyl carrier protein + CO2 | mitochondria | 2.3.1.41 | LmjF33.2720 | -
(3R)-3-Hydroxyoctadecanoyl-[acyl-carrier-protein]:NADP+ oxidoreductase | 3 Oxooctadecanoyl acp + H + Nicotinamide adenine dinucleotide phosphate reduced => 3R 3 Hydroxyoctadecanoyl acyl carrier protein + NADP+ | mitochondria | 1.1.1.100 | LmjF27.2440 or LmjF24.2030 | -
(3R)-3-Hydroxyoctadecanoyl-[acyl-carrier-protein] hydro-lyase | 3R 3 Hydroxyoctadecanoyl acyl carrier protein => trans Octadec 2 enoyl acyl carrier protein + H2O | mitochondria | 4.2.1.58 | - | -
Octadecanoyl-[acyl-carrier protein]:malonyl-CoA  C-acyltransferase | trans Octadec 2 enoyl acyl carrier protein + H + Nicotinamide adenine dinucleotide reduced => NAD+ + Octadecanoyl ACP n C180ACP | mitochondria | 1.3.1.10 | LmjF05.0520 | -
(3R)-3-Hydroxybutanoyl-[acyl-carrier protein]:NADP+ oxidoreductase | Acetoacetyl ACP + H + Nicotinamide adenine dinucleotide phosphate reduced => 3R 3 Hydroxybutanoyl acyl carrier protein + NADP+ | mitochondria | 1.1.1.100 | LmjF27.2440 or LmjF24.2030 | -
(3R)-3-Hydroxybutanoyl-[acyl-carrier-protein] hydro-lyase | 3R 3 Hydroxybutanoyl acyl carrier protein => But 2 enoyl acyl carrier protein + H2O | mitochondria | 4.2.1.58 | - | -
Butyryl-[acyl-carrier protein]:malonyl-CoA C-acyltransferase | But 2 enoyl acyl carrier protein + H + Nicotinamide adenine dinucleotide reduced => Butyryl acyl carrier protein + NAD+ | mitochondria | 1.3.1.10 | LmjF05.0520 | -

Subsystem: *Fatty Acid Biosynthesis